RHEA:20641: histidinol dehydrogenase

Enzyme classification: EC 1.1.1.23, histidinol dehydrogenase
Equation: L-histidinol + 2 NAD(+) + H2O = L-histidine + 2 NADH + 3 H(+)
Left side:
- L-histidinol [L-histidinol(1+)]: CHEBI:57699; formula C6H12N3O, charge 1; SMILES [NH3+][C@H](CO)Cc1c[nH]cn1
- H2O [water]: CHEBI:15377; formula H2O, charge 0; SMILES O
- 2 x NAD(+) [NAD(1−)]: CHEBI:57540; formula C21H26N7O14P2, charge -1; SMILES NC(=O)c1ccc[n+]([C@@H]2O[C@H](COP(=O)([O-])OP(=O)([O-])OC[C@H]3O[C@@H](n4cnc5c(N)ncnc54)[C@H](O)[C@@H]3O)[C@@H](O)[C@H]2O)c1
Right side:
- L-histidine [L-histidine zwitterion]: CHEBI:57595; formula C6H9N3O2, charge 0; SMILES [NH3+][C@@H](Cc1c[nH]cn1)C(=O)[O-]
- 2 x NADH [NADH(2−)]: CHEBI:57945; formula C21H27N7O14P2, charge -2; SMILES NC(=O)C1=CN([C@@H]2O[C@H](COP(=O)([O-])OP(=O)([O-])OC[C@H]3O[C@@H](n4cnc5c(N)ncnc54)[C@H](O)[C@@H]3O)[C@@H](O)[C@H]2O)C=CC1
- 3 x H(+) [hydron]: CHEBI:15378; formula H, charge 1; SMILES [H+]
Reaction SMILES (left to right): [NH3+][C@H](CO)CC1=CNC=N1.NC(=O)C1=CC=C[N+]([C@@H]2O[C@H](COP(=O)([O-])OP(=O)([O-])OC[C@H]3O[C@@H](N4C=NC5=C4N=CN=C5N)[C@H](O)[C@@H]3O)[C@@H](O)[C@H]2O)=C1.NC(=O)C1=CC=C[N+]([C@@H]2O[C@H](COP(=O)([O-])OP(=O)([O-])OC[C@H]3O[C@@H](N4C=NC5=C4N=CN=C5N)[C@H](O)[C@@H]3O)[C@@H](O)[C@H]2O)=C1.[H]O[H]>>[NH3+][C@@H](CC1=CNC=N1)C(=O)[O-].NC(=O)C1=CN([C@@H]2O[C@H](COP(=O)([O-])OP(=O)([O-])OC[C@H]3O[C@@H](N4C=NC5=C4N=CN=C5N)[C@H](O)[C@@H]3O)[C@@H](O)[C@H]2O)C=CC1.NC(=O)C1=CN([C@@H]2O[C@H](COP(=O)([O-])OP(=O)([O-])OC[C@H]3O[C@@H](N4C=NC5=C4N=CN=C5N)[C@H](O)[C@@H]3O)[C@@H](O)[C@H]2O)C=CC1.[H+].[H+].[H+]
Status: approved, chemically balanced.
Gene Ontology function: GO:0004399 histidinol dehydrogenase activity
Cross-references: EcoCyc RXN-8001; MetaCyc RXN-8001; KEGG R01158
Comment: Multi-step reaction: RHEA:33803 and RHEA:33799

Enzymes curated in Swiss-Prot (220 proteins, 218 organisms):
- Mycobacterium tuberculosis (strain ATCC 25618 / H37Rv): hisD, Histidinol dehydrogenase (P9WNW9; experimental; PMID:21672513)
- Acinetobacter baylyi (strain ATCC 33305 / BD413 / ADP1): hisD, Histidinol dehydrogenase (Q6FEC8; by sequence model)
- Agrobacterium fabrum (strain C58 / ATCC 33970) (Agrobacterium tumefaciens (strain C58)): hisD, Histidinol dehydrogenase (Q8UHX1; by sequence model)
- Aliivibrio fischeri (strain ATCC 700601 / ES114) (Vibrio fischeri): hisD, Histidinol dehydrogenase (Q5E638; by sequence model)
- Aquifex aeolicus (strain VF5): hisD, Histidinol dehydrogenase (O66976)
- Arabidopsis thaliana (Mouse-ear cress): HISN8, Histidinol dehydrogenase, chloroplastic (Q9C5U8)
- Archaeoglobus fulgidus (strain ATCC 49558 / DSM 4304 / JCM 9628 / NBRC 100126 / VC-16): hisD, Histidinol dehydrogenase (O30027)
- Aromatoleum aromaticum (strain DSM 19018 / LMG 30748 / EbN1) (Azoarcus sp. (strain EbN1)): hisD, Histidinol dehydrogenase (Q5P790; by sequence model)
- Azospirillum brasilense: hisD, Putative histidinol dehydrogenase (P18786)
- Bacillus anthracis: hisD, Histidinol dehydrogenase (Q81T62; by sequence model)
- Bacillus cereus (strain ATCC 10987 / NRS 248): hisD, Histidinol dehydrogenase (P62456; by sequence model)
- Bacillus cereus (strain ATCC 14579 / DSM 31 / CCUG 7414 / JCM 2152 / NBRC 15305 / NCIMB 9373 / NCTC 2599 / NRRL B-3711): hisD, Histidinol dehydrogenase (Q81G06; by sequence model)
- Bacillus cereus (strain ZK / E33L): hisD, Histidinol dehydrogenase (Q63DX2; by sequence model)
- Bacillus licheniformis (strain ATCC 14580 / DSM 13 / JCM 2505 / CCUG 7422 / NBRC 12200 / NCIMB 9375 / NCTC 10341 / NRRL NRS-1264 / Gibson 46): hisD, Histidinol dehydrogenase (Q65EF9; by sequence model)
- Bacillus subtilis (strain 168): hisD, Histidinol dehydrogenase (O34651)
- Bacillus thuringiensis subsp. konkukian (strain 97-27): hisD, Histidinol dehydrogenase (Q6HLE7; by sequence model)
- Bacteroides fragilis (strain ATCC 25285 / DSM 2151 / CCUG 4856 / JCM 11019 / LMG 10263 / NCTC 9343 / Onslow / VPI 2553 / EN-2): hisD, Histidinol dehydrogenase (Q5LAZ8; by sequence model)
- Bacteroides fragilis (strain YCH46): hisD, Histidinol dehydrogenase (Q64RE7; by sequence model)
- Bacteroides thetaiotaomicron (strain ATCC 29148 / DSM 2079 / JCM 5827 / CCUG 10774 / NCTC 10582 / VPI-5482 / E50): hisD, Histidinol dehydrogenase (Q8ABA9; by sequence model)
- Bifidobacterium longum (strain NCC 2705): hisD, Histidinol dehydrogenase (Q8G4S9; by sequence model)
- Blochmanniella floridana: hisD, Histidinol dehydrogenase (Q7VQX0; by sequence model)
- Blochmanniella pennsylvanica (strain BPEN): hisD, Histidinol dehydrogenase (Q492K3; by sequence model)
- Bordetella bronchiseptica (strain ATCC BAA-588 / NCTC 13252 / RB50) (Alcaligenes bronchisepticus): hisD, Histidinol dehydrogenase (Q7WDY4; by sequence model)
- Bordetella parapertussis (strain 12822 / ATCC BAA-587 / NCTC 13253): hisD, Histidinol dehydrogenase (Q7W2Y4; by sequence model)
- Bordetella pertussis (strain Tohama I / ATCC BAA-589 / NCTC 13251): hisD, Histidinol dehydrogenase (Q7VSZ1; by sequence model)
- Bradyrhizobium diazoefficiens (strain JCM 10833 / BCRC 13528 / IAM 13628 / NBRC 14792 / USDA 110): hisD, Histidinol dehydrogenase (P59397; by sequence model)
- Brassica oleracea var. capitata (Cabbage): HDH, Histidinol dehydrogenase, chloroplastic (P24226)
- Brucella abortus (strain 2308): hisD, Histidinol dehydrogenase (Q2YPB8; by sequence model)
- Brucella abortus biovar 1 (strain 9-941): hisD, Histidinol dehydrogenase (Q57F99; by sequence model)
- Brucella melitensis biotype 1 (strain ATCC 23456 / CCUG 17765 / NCTC 10094 / 16M): hisD, Histidinol dehydrogenase (Q8YF59; by sequence model)
- Brucella suis biovar 1 (strain 1330): hisD, Histidinol dehydrogenase (Q8G2R2; by sequence model)
- Buchnera aphidicola subsp. Acyrthosiphon pisum (strain APS) (Acyrthosiphon pisum symbiotic bacterium): hisD, Histidinol dehydrogenase (P57201)
- Buchnera aphidicola subsp. Baizongia pistaciae (strain Bp): hisD, Histidinol dehydrogenase (P59398; by sequence model)
- Buchnera aphidicola subsp. Diuraphis noxia: hisD, Histidinol dehydrogenase (Q9RQ88)
- Buchnera aphidicola subsp. Melaphis rhois: hisD, Histidinol dehydrogenase (Q9RQ82)
- Buchnera aphidicola subsp. Schizaphis graminum (strain Sg): hisD, Histidinol dehydrogenase (Q9ZHE6)
- Buchnera aphidicola subsp. Schlechtendalia chinensis: hisD, Histidinol dehydrogenase (Q9RQ85)
- Burkholderia lata (strain ATCC 17760 / DSM 23089 / LMG 22485 / NCIMB 9086 / R18194 / 383): hisD, Histidinol dehydrogenase (Q39K91; by sequence model)
- Burkholderia mallei (strain ATCC 23344): hisD, Histidinol dehydrogenase (Q62GD9; by sequence model)
- Burkholderia multivorans (strain ATCC 17616 / 249): hisD, Histidinol dehydrogenase (Q845V3; by sequence model)
- Burkholderia pseudomallei (strain 1710b): hisD, Histidinol dehydrogenase (Q3JMZ6; by sequence model)
- Burkholderia pseudomallei (strain K96243): hisD, Histidinol dehydrogenase (Q63Q86; by sequence model)
- Caldanaerobacter subterraneus subsp. tengcongensis (strain DSM 15242 / JCM 11007 / NBRC 100824 / MB4) (Thermoanaerobacter tengcongensis): hisD, Histidinol dehydrogenase (Q8R882; by sequence model)
- Campylobacter jejuni (strain RM1221): hisD, Histidinol dehydrogenase (Q5HSJ3; by sequence model)
- Campylobacter jejuni subsp. jejuni serotype O:2 (strain ATCC 700819 / NCTC 11168): hisD, Histidinol dehydrogenase (Q9PM77; by sequence model)
- Candida albicans (Yeast): HIS4, Histidine biosynthesis trifunctional protein (O74712)
- Carboxydothermus hydrogenoformans (strain ATCC BAA-161 / DSM 6008 / Z-2901): hisD, Histidinol dehydrogenase (Q3AD53; by sequence model)
- Caulobacter vibrioides (strain ATCC 19089 / CIP 103742 / CB 15) (Caulobacter crescentus): hisD, Histidinol dehydrogenase (Q9A5V1; by sequence model)
- Cereibacter sphaeroides (strain ATCC 17023 / DSM 158 / JCM 6121 / CCUG 31486 / LMG 2827 / NBRC 12203 / NCIMB 8253 / ATH 2.4.1.) (Rhodobacter sphaeroides): hisD, Histidinol dehydrogenase (Q3J079; by sequence model)
- Chlorobaculum tepidum (strain ATCC 49652 / DSM 12025 / NBRC 103806 / TLS) (Chlorobium tepidum): hisD, Histidinol dehydrogenase (Q8KEY6; by sequence model)
- Chlorobium chlorochromatii (strain CaD3): hisD, Histidinol dehydrogenase (Q3AR25; by sequence model)
- Chlorobium luteolum (strain DSM 273 / BCRC 81028 / 2530) (Pelodictyon luteolum): hisD, Histidinol dehydrogenase (Q3B5E3; by sequence model)
- Chromobacterium violaceum (strain ATCC 12472 / DSM 30191 / JCM 1249 / CCUG 213 / NBRC 12614 / NCIMB 9131 / NCTC 9757 / MK): hisD, Histidinol dehydrogenase (Q7P0F6; by sequence model)
- Clostridium acetobutylicum (strain ATCC 824 / DSM 792 / JCM 1419 / IAM 19013 / LMG 5710 / NBRC 13948 / NRRL B-527 / VKM B-1787 / 2291 / W): hisD, Histidinol dehydrogenase (Q97KI2; by sequence model)
- Colwellia psychrerythraea (strain 34H / ATCC BAA-681) (Vibrio psychroerythus): hisD, Histidinol dehydrogenase (Q47XB8; by sequence model)
- Corynebacterium diphtheriae (strain ATCC 700971 / NCTC 13129 / Biotype gravis): hisD, Histidinol dehydrogenase (P60858; by sequence model)
- Corynebacterium efficiens (strain DSM 44549 / YS-314 / AJ 12310 / JCM 11189 / NBRC 100395): hisD, Histidinol dehydrogenase (Q8FNZ0; by sequence model)
- Corynebacterium glutamicum (strain ATCC 13032 / DSM 20300 / JCM 1318 / BCRC 11384 / CCUG 27702 / LMG 3730 / NBRC 12168 / NCIMB 10025 / NRRL B-2784 / 534): hisD, Histidinol dehydrogenase (Q8NNT5; by sequence model)
- Corynebacterium jeikeium (strain K411): hisD, Histidinol dehydrogenase (Q4JW59; by sequence model)
- Cupriavidus pinatubonensis (strain JMP 134 / LMG 1197) (Cupriavidus necator (strain JMP 134)): hisD, Histidinol dehydrogenase (Q46WL2; by sequence model)
- Cutibacterium acnes (strain DSM 16379 / KPA171202) (Propionibacterium acnes): hisD, Histidinol dehydrogenase (Q6A8L5; by sequence model)
- Dechloromonas aromatica (strain RCB): hisD, Histidinol dehydrogenase (Q47AL5; by sequence model)
- Dehalococcoides mccartyi (strain ATCC BAA-2266 / KCTC 15142 / 195) (Dehalococcoides ethenogenes (strain 195)): hisD, Histidinol dehydrogenase (Q3Z878; by sequence model)
- Dehalococcoides mccartyi (strain CBDB1): hisD, Histidinol dehydrogenase (Q3ZXL7; by sequence model)
- Deinococcus radiodurans (strain ATCC 13939 / DSM 20539 / JCM 16871 / CCUG 27074 / LMG 4051 / NBRC 15346 / NCIMB 9279 / VKM B-1422 / R1): hisD, Histidinol dehydrogenase (Q9RSI4; by sequence model)
- Desulfotalea psychrophila (strain LSv54 / DSM 12343): hisD, Histidinol dehydrogenase (Q6ANR3; by sequence model)
- Escherichia coli (strain K12): hisD, Histidinol dehydrogenase (P06988; by sequence model)
- Escherichia coli O157:H7: hisD, Histidinol dehydrogenase (Q8X8T3; by sequence model)
- Escherichia coli O6:H1 (strain CFT073 / ATCC 700928 / UPEC): hisD, Histidinol dehydrogenase (Q8FG52; by sequence model)
- Geobacillus kaustophilus (strain HTA426): hisD, Histidinol dehydrogenase (Q5KVC6; by sequence model)
- Geobacter metallireducens (strain ATCC 53774 / DSM 7210 / GS-15): hisD, Histidinol dehydrogenase (Q39YP7; by sequence model)
- Geobacter sulfurreducens (strain ATCC 51573 / DSM 12127 / PCA): hisD, Histidinol dehydrogenase (P60859; by sequence model)
- Gloeobacter violaceus (strain ATCC 29082 / PCC 7421): hisD, Histidinol dehydrogenase (Q7NL02; by sequence model)
- Gluconobacter oxydans (strain 621H) (Gluconobacter suboxydans): hisD, Histidinol dehydrogenase (Q5FS83; by sequence model)
- Haemophilus influenzae (strain 86-028NP): hisD, Histidinol dehydrogenase (Q4QN74; by sequence model)
- Haemophilus influenzae (strain ATCC 51907 / DSM 11121 / KW20 / Rd): hisD, Histidinol dehydrogenase (P44001)
- Halalkalibacterium halodurans (strain ATCC BAA-125 / DSM 18197 / FERM 7344 / JCM 9153 / C-125) (Bacillus halodurans): hisD, Histidinol dehydrogenase (Q9K6Z2; by sequence model)
- Haloarcula marismortui (strain ATCC 43049 / DSM 3752 / JCM 8966 / VKM B-1809) (Halobacterium marismortui): hisD, Histidinol dehydrogenase (Q5V574; by sequence model)
- Halobacterium salinarum (strain ATCC 700922 / JCM 11081 / NRC-1) (Halobacterium halobium): hisD, Histidinol dehydrogenase (Q9HPW5; by sequence model)
- Helicobacter hepaticus (strain ATCC 51449 / 3B1): hisD, Histidinol dehydrogenase (Q7VFF5; by sequence model)
- Heliobacterium mobile (Heliobacillus mobilis): hisD, Histidinol dehydrogenase (Q8GDP4; by sequence model)
- Hydrogenovibrio crunogenus (strain DSM 25203 / XCL-2) (Thiomicrospira crunogena): hisD, Histidinol dehydrogenase (Q31GY9; by sequence model)
- Idiomarina loihiensis (strain ATCC BAA-735 / DSM 15497 / L2-TR): hisD, Histidinol dehydrogenase (Q5QWP8; by sequence model)
- Kluyveromyces lactis (strain ATCC 8585 / CBS 2359 / DSM 70799 / NBRC 1267 / NRRL Y-1140 / WM37) (Yeast) (Candida sphaerica): HIS4, Histidine biosynthesis trifunctional protein (O13471)
- Komagataella pastoris (Yeast) (Pichia pastoris): HIS4, Histidine biosynthesis trifunctional protein (P45353)
- Lactiplantibacillus plantarum (strain ATCC BAA-793 / NCIMB 8826 / WCFS1) (Lactobacillus plantarum): hisD, Histidinol dehydrogenase (P59399; by sequence model)
- Lactococcus lactis subsp. lactis (strain IL1403) (Streptococcus lactis): hisD, Histidinol dehydrogenase (Q02136)
- Legionella pneumophila (strain Lens): hisD, Histidinol dehydrogenase (Q5WX91; by sequence model)
- Legionella pneumophila (strain Paris): hisD, Histidinol dehydrogenase (Q5X5W9; by sequence model)
- Legionella pneumophila subsp. pneumophila (strain Philadelphia 1 / ATCC 33152 / DSM 7513): hisD, Histidinol dehydrogenase (Q5ZW87; by sequence model)
- Leifsonia xyli subsp. xyli (strain CTCB07): hisD, Histidinol dehydrogenase (Q6AE76; by sequence model)
- Leptospira biflexa serovar Patoc (strain Patoc 1 / ATCC 23582 / Paris): hisD, Histidinol dehydrogenase (B0SS41; by sequence model)
- Leptospira biflexa serovar Patoc (strain Patoc 1 / Ames): hisD, Histidinol dehydrogenase (B0S9F2; by sequence model)
- Leptospira interrogans serogroup Icterohaemorrhagiae serovar Lai (strain 56601): hisD, Histidinol dehydrogenase (Q8F393; by sequence model)
- Leptospira interrogans serogroup Icterohaemorrhagiae serovar copenhageni (strain Fiocruz L1-130): hisD, Histidinol dehydrogenase (P62458; by sequence model)
- Listeria innocua serovar 6a (strain ATCC BAA-680 / CLIP 11262): hisD, Histidinol dehydrogenase (Q92E84; by sequence model)
- Listeria monocytogenes serotype 4b (strain F2365): hisD, Histidinol dehydrogenase (Q722Y3; by sequence model)
- Listeria monocytogenes serovar 1/2a (strain ATCC BAA-679 / EGD-e): hisD, Histidinol dehydrogenase (Q8Y9G1; by sequence model)
- Mannheimia succiniciproducens (strain KCTC 0769BP / MBEL55E): hisD, Histidinol dehydrogenase (Q65RB1; by sequence model)
- Mesorhizobium japonicum (strain LMG 29417 / CECT 9101 / MAFF 303099) (Mesorhizobium loti (strain MAFF 303099)): hisD, Histidinol dehydrogenase (Q989E7; by sequence model)
- Methanocaldococcus jannaschii (strain ATCC 43067 / DSM 2661 / JAL-1 / JCM 10045 / NBRC 100440) (Methanococcus jannaschii): hisD, Histidinol dehydrogenase (Q58851)
- Methanococcus maripaludis (strain DSM 14266 / JCM 13030 / NBRC 101832 / S2 / LL): hisD, Histidinol dehydrogenase (P60862; by sequence model)
- Methanopyrus kandleri (strain AV19 / DSM 6324 / JCM 9639 / NBRC 100938): hisD, Histidinol dehydrogenase (Q8TXG3; by sequence model)
- Methanosarcina acetivorans (strain ATCC 35395 / DSM 2834 / JCM 12185 / C2A): hisD, Histidinol dehydrogenase (Q8TL41; by sequence model)
- Methanosarcina barkeri (strain Fusaro / DSM 804): hisD, Histidinol dehydrogenase (Q465R4; by sequence model)
- Methanosarcina mazei (strain ATCC BAA-159 / DSM 3647 / Goe1 / Go1 / JCM 11833 / OCM 88) (Methanosarcina frisia): hisD, Histidinol dehydrogenase (Q8PZR8; by sequence model)
- Methanothermobacter thermautotrophicus (strain ATCC 29096 / DSM 1053 / JCM 10044 / NBRC 100330 / Delta H) (Methanobacterium thermoautotrophicum): hisD, Histidinol dehydrogenase (O26327)
- Methylococcus capsulatus (strain ATCC 33009 / NCIMB 11132 / Bath): hisD, Histidinol dehydrogenase (Q606Q2; by sequence model)
- Moorella thermoacetica (strain ATCC 39073 / JCM 9320): hisD, Histidinol dehydrogenase (Q2RGV8; by sequence model)
- Mycobacterium bovis (strain ATCC BAA-935 / AF2122/97): hisD, Histidinol dehydrogenase (P63951)
- Mycobacterium leprae (strain TN): hisD, Histidinol dehydrogenase (Q9CC57)
- Mycobacterium tuberculosis (strain CDC 1551 / Oshkosh): hisD, Histidinol dehydrogenase (P9WNW8)
- Mycolicibacterium paratuberculosis (strain ATCC BAA-968 / K-10) (Mycobacterium paratuberculosis): hisD, Histidinol dehydrogenase (P60860; by sequence model)
- Mycolicibacterium smegmatis (Mycobacterium smegmatis): hisD, Histidinol dehydrogenase (P28736)
- Natronomonas pharaonis (strain ATCC 35678 / DSM 2160 / CIP 103997 / JCM 8858 / NBRC 14720 / NCIMB 2260 / Gabara) (Halobacterium pharaonis): hisD, Histidinol dehydrogenase (Q3IQR5; by sequence model)
- Neisseria gonorrhoeae (strain ATCC 700825 / FA 1090): hisD, Histidinol dehydrogenase (Q5F7D8; by sequence model)
- Neisseria meningitidis serogroup A / serotype 4A (strain DSM 15465 / Z2491): hisD, Histidinol dehydrogenase (Q9JTH9; by sequence model)
- Neisseria meningitidis serogroup B (strain ATCC BAA-335 / MC58): hisD, Histidinol dehydrogenase (Q9JYH8; by sequence model)
- Neurospora crassa (strain ATCC 24698 / 74-OR23-1A / CBS 708.71 / DSM 1257 / FGSC 987): his-3, Histidine biosynthesis trifunctional protein (P07685)
- Nitratidesulfovibrio vulgaris (strain ATCC 29579 / DSM 644 / CCUG 34227 / NCIMB 8303 / VKM B-1760 / Hildenborough) (Desulfovibrio vulgaris): hisD, Histidinol dehydrogenase (P62457; by sequence model)
- Nitrobacter winogradskyi (strain ATCC 25391 / DSM 10237 / CIP 104748 / NCIMB 11846 / Nb-255): hisD, Histidinol dehydrogenase (Q3SW26; by sequence model)
- Nitrosococcus oceani (strain ATCC 19707 / BCRC 17464 / JCM 30415 / NCIMB 11848 / C-107): hisD, Histidinol dehydrogenase (Q3J7H1; by sequence model)
- Nitrosomonas europaea (strain ATCC 19718 / CIP 103999 / KCTC 2705 / NBRC 14298): hisD, Histidinol dehydrogenase (Q82W26; by sequence model)
- Nitrosospira multiformis (strain ATCC 25196 / NCIMB 11849 / C 71): hisD, Histidinol dehydrogenase (Q2YAU5; by sequence model)
- Nocardia farcinica (strain IFM 10152): hisD, Histidinol dehydrogenase (Q5YYQ0; by sequence model)
- Nostoc sp. (strain PCC 7120 / SAG 25.82 / UTEX 2576): hisD1, Histidinol dehydrogenase 1 (Q8YSM8); hisD2, Histidinol dehydrogenase 2 (Q8YWL4)
- Oceanobacillus iheyensis (strain DSM 14371 / CIP 107618 / JCM 11309 / KCTC 3954 / HTE831): hisD, Histidinol dehydrogenase (Q8ESR8; by sequence model)
- Oleidesulfovibrio alaskensis (strain ATCC BAA-1058 / DSM 17464 / G20) (Desulfovibrio alaskensis): hisD, Histidinol dehydrogenase (Q313T7; by sequence model)
- Oryza sativa subsp. japonica (Rice): HDH, Histidinol dehydrogenase, chloroplastic (Q5NAY4)
- Parasynechococcus marenigrum (strain WH8102): hisD, Histidinol dehydrogenase (Q7U8K7; by sequence model)
- Pasteurella multocida (strain Pm70): hisD, Histidinol dehydrogenase (Q9CLM4; by sequence model)
- Pectobacterium atrosepticum (strain SCRI 1043 / ATCC BAA-672) (Erwinia carotovora subsp. atroseptica): hisD, Histidinol dehydrogenase (Q6D411; by sequence model)
- Pelagibacter ubique (strain HTCC1062): hisD, Histidinol dehydrogenase (Q4FNE2; by sequence model)
- Photobacterium profundum (strain SS9): hisD, Histidinol dehydrogenase (P62459; by sequence model)
- Photorhabdus laumondii subsp. laumondii (strain DSM 15139 / CIP 105565 / TT01) (Photorhabdus luminescens subsp. laumondii): hisCD, Putative histidine biosynthesis bifunctional protein HisCD (Q7N6I1)
- Picrophilus torridus (strain ATCC 700027 / DSM 9790 / JCM 10055 / NBRC 100828 / KAW 2/3): hisD, Histidinol dehydrogenase (Q6KZD1; by sequence model)
- Prochlorococcus marinus (strain MIT 9312): hisD, Histidinol dehydrogenase (Q318Q4; by sequence model)
- Prochlorococcus marinus (strain MIT 9313): hisD, Histidinol dehydrogenase (Q7V5N9; by sequence model)
- Prochlorococcus marinus (strain NATL2A): hisD, Histidinol dehydrogenase (Q46J19; by sequence model)
- Prochlorococcus marinus (strain SARG / CCMP1375 / SS120): hisD, Histidinol dehydrogenase (Q7VA26; by sequence model)
- Prochlorococcus marinus subsp. pastoris (strain CCMP1986 / NIES-2087 / MED4): hisD, Histidinol dehydrogenase (Q7V004; by sequence model)
- Pseudoalteromonas translucida (strain TAC 125): hisD, Histidinol dehydrogenase (Q3ICF0; by sequence model)
- Pseudomonas aeruginosa (strain ATCC 15692 / DSM 22644 / CIP 104116 / JCM 14847 / LMG 12228 / 1C / PRS 101 / PAO1): hisD, Histidinol dehydrogenase (Q9HVW9; by sequence model)
- Pseudomonas fluorescens (strain ATCC BAA-477 / NRRL B-23932 / Pf-5): hisD, Histidinol dehydrogenase (Q4KI73; by sequence model)
- Pseudomonas fluorescens (strain Pf0-1): hisD, Histidinol dehydrogenase (Q3KHZ2; by sequence model)
- Pseudomonas putida (strain ATCC 47054 / DSM 6125 / CFBP 8728 / NCIMB 11950 / KT2440): hisD, Histidinol dehydrogenase (P59400; by sequence model)
- Pseudomonas savastanoi pv. phaseolicola (strain 1448A / Race 6) (Pseudomonas syringae pv. phaseolicola (strain 1448A / Race 6)): hisD, Histidinol dehydrogenase (Q48EC9; by sequence model)
- Pseudomonas syringae pv. syringae (strain B728a): hisD, Histidinol dehydrogenase (Q4ZNV9; by sequence model)
- Pseudomonas syringae pv. tomato (strain ATCC BAA-871 / DC3000): hisD, Histidinol dehydrogenase (Q87WV5; by sequence model)
- Psychrobacter arcticus (strain DSM 17307 / VKM B-2377 / 273-4): hisD, Histidinol dehydrogenase (Q4FQF8; by sequence model)
- Pyrobaculum aerophilum (strain ATCC 51768 / DSM 7523 / JCM 9630 / CIP 104966 / NBRC 100827 / IM2): hisD, Histidinol dehydrogenase (Q8ZY17; by sequence model)
- Pyrococcus furiosus (strain ATCC 43587 / DSM 3638 / JCM 8422 / Vc1): hisD, Histidinol dehydrogenase (O59626)
- Ralstonia nicotianae (strain ATCC BAA-1114 / GMI1000) (Ralstonia solanacearum): hisD, Histidinol dehydrogenase (Q8XV79; by sequence model)
- Rhizobium meliloti (strain 1021) (Ensifer meliloti) (Sinorhizobium meliloti): hisD, Histidinol dehydrogenase (Q92S26; by sequence model)
- Rhodopirellula baltica (strain DSM 10527 / NCIMB 13988 / SH1): hisD, Histidinol dehydrogenase (Q7UX39; by sequence model)
- Rhodopseudomonas palustris (strain ATCC BAA-98 / CGA009): hisD, Histidinol dehydrogenase (P60861; by sequence model)
- Rhodospirillum rubrum (strain ATCC 11170 / ATH 1.1.1 / DSM 467 / LMG 4362 / NCIMB 8255 / S1): hisD, Histidinol dehydrogenase (Q2RQM7; by sequence model)
- Ruegeria pomeroyi (strain ATCC 700808 / DSM 15171 / DSS-3) (Silicibacter pomeroyi): hisD, Histidinol dehydrogenase (Q5LL27; by sequence model)
- Saccharolobus solfataricus (strain ATCC 35092 / DSM 1617 / JCM 11322 / P2) (Sulfolobus solfataricus): hisD, Histidinol dehydrogenase (O33775)
- Saccharomyces bayanus (Yeast) (Saccharomyces uvarum x Saccharomyces eubayanus): HIS4, Histidine biosynthesis trifunctional protein (Q12670)
- Saccharomyces cerevisiae (strain ATCC 204508 / S288c) (Baker's yeast): HIS4, Histidine biosynthesis trifunctional protein (P00815; by similarity)
- Salmonella choleraesuis (strain SC-B67): hisD, Histidinol dehydrogenase (Q57MS3; by sequence model)
- Salmonella enteritidis: hisD, Histidinol dehydrogenase (Q8GKZ1)
- Salmonella paratyphi A (strain ATCC 9150 / SARB42): hisD, Histidinol dehydrogenase (Q5PDP3; by sequence model)
- Salmonella typhi: hisD, Histidinol dehydrogenase (Q8Z5K0; by sequence model)
- Salmonella typhimurium (strain LT2 / SGSC1412 / ATCC 700720): hisD, Histidinol dehydrogenase (P10370)
- Schizosaccharomyces pombe (strain 972 / ATCC 24843) (Fission yeast): his2, Histidinol dehydrogenase (Q9P777)
- Shewanella oneidensis (strain ATCC 700550 / JCM 31522 / CIP 106686 / LMG 19005 / NCIMB 14063 / MR-1): hisD, Histidinol dehydrogenase (Q8EFB1; by sequence model)
- Shigella boydii serotype 4 (strain Sb227): hisD, Histidinol dehydrogenase (Q323J2; by sequence model)
- Shigella dysenteriae serotype 1 (strain Sd197): hisD, Histidinol dehydrogenase (Q32EE9; by sequence model)
- Shigella flexneri: hisD, Histidinol dehydrogenase (P59401; by sequence model)
- Shigella sonnei (strain Ss046): hisD, Histidinol dehydrogenase (Q3Z0G5; by sequence model)
- Shouchella clausii (strain KSM-K16) (Alkalihalobacillus clausii): hisD, Histidinol dehydrogenase (Q5WDH8; by sequence model)
- Staphylococcus aureus (strain COL): hisD, Histidinol dehydrogenase (Q5HCL9; by sequence model)
- Staphylococcus aureus (strain MRSA252): hisD, Histidinol dehydrogenase (Q6GDC6; by sequence model)
- Staphylococcus aureus (strain MSSA476): hisD, Histidinol dehydrogenase (Q6G5Z7; by sequence model)
- Staphylococcus aureus (strain MW2): hisD, Histidinol dehydrogenase (P63954; by sequence model)
- Staphylococcus aureus (strain Mu50 / ATCC 700699): hisD, Histidinol dehydrogenase (P63952; by sequence model)
- Staphylococcus aureus (strain N315): hisD, Histidinol dehydrogenase (P63953; by sequence model)
- Staphylococcus aureus (strain bovine RF122 / ET3-1): hisD, Histidinol dehydrogenase (Q2YZB4; by sequence model)
- Staphylococcus epidermidis (strain ATCC 12228 / FDA PCI 1200): hisD, Histidinol dehydrogenase (Q8CQ95; by sequence model)
- Staphylococcus epidermidis (strain ATCC 35984 / DSM 28319 / BCRC 17069 / CCUG 31568 / BM 3577 / RP62A): hisD, Histidinol dehydrogenase (Q5HKN8; by sequence model)
- Staphylococcus saprophyticus subsp. saprophyticus (strain ATCC 15305 / DSM 20229 / NCIMB 8711 / NCTC 7292 / S-41): hisD, Histidinol dehydrogenase (Q4A044; by sequence model)
- Streptococcus mutans serotype c (strain ATCC 700610 / UA159): hisD, Histidinol dehydrogenase (Q8DTQ7; by sequence model)
- Streptomyces avermitilis (strain ATCC 31267 / DSM 46492 / JCM 5070 / NBRC 14893 / NCIMB 12804 / NRRL 8165 / MA-4680): hisD, Histidinol dehydrogenase (Q82AA6; by sequence model)
- Streptomyces coelicolor (strain ATCC BAA-471 / A3(2) / M145): hisD, Histidinol dehydrogenase (P16245)
- Sulfolobus acidocaldarius (strain ATCC 33909 / DSM 639 / JCM 8929 / NBRC 15157 / NCIMB 11770): hisD, Histidinol dehydrogenase (Q4J8I8; by sequence model)
- Sulfurimonas denitrificans (strain ATCC 33889 / DSM 1251) (Thiomicrospira denitrificans (strain ATCC 33889 / DSM 1251)): hisD, Histidinol dehydrogenase (Q30TA4; by sequence model)
- Sulfurisphaera tokodaii (strain DSM 16993 / JCM 10545 / NBRC 100140 / 7) (Sulfolobus tokodaii): hisD, Histidinol dehydrogenase (Q970Y9; by sequence model)
- Symbiobacterium thermophilum (strain DSM 24528 / JCM 14929 / IAM 14863 / T): hisD, Histidinol dehydrogenase (Q67KH6; by sequence model)
- Synechococcus sp. (strain ATCC 27144 / PCC 6301 / SAUG 1402/1) (Anacystis nidulans): hisD, Histidinol dehydrogenase (Q5MZ26; by sequence model)
- Synechocystis sp. (strain ATCC 27184 / PCC 6803 / Kazusa): hisD, Histidinol dehydrogenase (P73058)
- Syntrophotalea carbinolica (strain DSM 2380 / NBRC 103641 / GraBd1) (Pelobacter carbinolicus): hisD, Histidinol dehydrogenase (Q3A133; by sequence model)
- Thermobifida fusca (strain YX): hisD, Histidinol dehydrogenase (Q47QS9; by sequence model)
- Thermococcus kodakarensis (strain ATCC BAA-918 / JCM 12380 / KOD1) (Pyrococcus kodakaraensis (strain KOD1)): hisD, Histidinol dehydrogenase (Q5JFR5; by sequence model)
- Thermosynechococcus vestitus (strain NIES-2133 / IAM M-273 / BP-1): hisD, Histidinol dehydrogenase (Q8DGR2; by sequence model)
- Thermotoga maritima (strain ATCC 43589 / DSM 3109 / JCM 10099 / NBRC 100826 / MSB8): hisD, Histidinol dehydrogenase (Q9X0D1; by sequence model)
- Thermus thermophilus (strain ATCC 27634 / DSM 579 / HB8): hisD, Histidinol dehydrogenase (Q5SKC1; by sequence model)
- Thermus thermophilus (strain ATCC BAA-163 / DSM 7039 / HB27): hisD, Histidinol dehydrogenase (P62460; by sequence model)
- Thiobacillus denitrificans (strain ATCC 25259 / T1): hisD, Histidinol dehydrogenase (Q3SI67; by sequence model)
- Thiocapsa roseopersicina: hisD, Histidinol dehydrogenase (Q9L6I1)
- Trichormus variabilis (strain ATCC 29413 / PCC 7937) (Anabaena variabilis): hisD2, Histidinol dehydrogenase 2 (Q3M5D3; by sequence model); hisD1, Histidinol dehydrogenase 1 (Q3MEV7; by sequence model)
- Vibrio cholerae serotype O1 (strain ATCC 39315 / El Tor Inaba N16961): hisD, Histidinol dehydrogenase (Q9F854; by sequence model)
- Vibrio parahaemolyticus serotype O3:K6 (strain RIMD 2210633): hisD, Histidinol dehydrogenase (Q87QL1; by sequence model)
- Vibrio vulnificus (strain CMCP6): hisD, Histidinol dehydrogenase (Q8D8Q0; by sequence model)
- Vibrio vulnificus (strain YJ016): hisD, Histidinol dehydrogenase (Q7MLS6; by sequence model)
- Wolinella succinogenes (strain ATCC 29543 / DSM 1740 / CCUG 13145 / JCM 31913 / LMG 7466 / NCTC 11488 / FDC 602W) (Vibrio succinogenes): hisD, Histidinol dehydrogenase (Q7M8K9; by sequence model)
- Xanthomonas campestris pv. campestris (strain 8004): hisD, Histidinol dehydrogenase (Q4UU40; by sequence model)
- Xanthomonas campestris pv. campestris (strain ATCC 33913 / DSM 3586 / NCPPB 528 / LMG 568 / P 25): hisD, Histidinol dehydrogenase (Q8P9P2; by sequence model)
- Xanthomonas citri pv. citri (strain 306): hisD, Histidinol dehydrogenase (Q8PLG9; by sequence model)
- Xanthomonas euvesicatoria pv. vesicatoria (strain 85-10) (Xanthomonas campestris pv. vesicatoria): hisD, Histidinol dehydrogenase (Q3BUF7; by sequence model)
- Xanthomonas oryzae pv. oryzae (strain KACC10331 / KXO85): hisD, Histidinol dehydrogenase (Q5H0L1; by sequence model)
- Xanthomonas oryzae pv. oryzae (strain MAFF 311018): hisD, Histidinol dehydrogenase (Q2P3K3; by sequence model)
- Xylella fastidiosa (strain 9a5c): hisD, Histidinol dehydrogenase (Q9PBC5; by sequence model)
- Xylella fastidiosa (strain Temecula1 / ATCC 700964): hisD, Histidinol dehydrogenase (Q87C29; by sequence model)
- Yersinia pestis: hisD, Histidinol dehydrogenase (Q8ZFX5; by sequence model)
- Yersinia pseudotuberculosis serotype I (strain IP32953): hisD, Histidinol dehydrogenase (Q66C49; by sequence model)
- Zymomonas mobilis subsp. mobilis (strain ATCC 31821 / ZM4 / CP4): hisD, Histidinol dehydrogenase (Q9RH05)

Literature: PMID:1989490, PMID:11842181, PMID:2034659, PMID:17481905
